Network: Escherichia/Shigella NleE/OspZ to TNF-NFKB signaling pathway
KEGG network element N00927, Homo sapiens
Type: Pathogen

## Definition
NleE -| (TAB2/3)

## Steps
Step 1: NleE (nleE) inhibits (TAB2/3) (TAB2, TAB3).

## Perturbants
- K23654 (NleE)  nleE; T3SS secreted effector NleE

## Genes
- TAB2; TGF-beta activated kinase 1 (MAP3K7) binding protein 2 (GeneID 23118)
- TAB3; TGF-beta activated kinase 1 (MAP3K7) binding protein 3 (GeneID 257397)

## Network maps
- TNF signaling (nt06516)
- Pathogenic Escherichia coli (nt06180)
- Shigella (nt06182)

## Pathways
- Pathogenic Escherichia coli infection (hsa05130)
- Shigellosis (hsa05131)

## Diseases
- Enterohemorrhagic Escherichia coli (EHEC) infection (H00277)
- Enteropathogenic Escherichia coli (EPEC) infection (H00278)
- Shigellosis (H00299)

## References
- Zhang L et al. Cysteine methylation disrupts ubiquitin-chain sensing in NF-kappaB activation. Nature 481:204-8 (2011) doi:10.1038/nature10690
- Ruchaud-Sparagano MH et al. The enteropathogenic E. coli (EPEC) Tir effector inhibits NF-kappaB activity by targeting TNFalpha receptor-associated factors. PLoS Pathog 7:e1002414 (2011) doi:10.1371/journal.ppat.1002414
- Zhang Y et al. Identification of a Distinct Substrate-binding Domain in the Bacterial Cysteine Methyltransferase Effectors NleE and OspZ. J Biol Chem 291:20149-62 (2016) doi:10.1074/jbc.M116.734079
